Reaction: dTDP + H(+) + 5-O-beta-D-mycaminosyltylactone = dTDP-alpha-D-mycaminose + tylactone
Mass and charge balanced.
Compounds:
- dTDP (MNXM152; chebi:58369), C10H13N2O11P2, charge -3, SMILES CC1=CN([C@H]2C[C@H](O)[C@@H](COP(=O)([O-])OP(=O)([O-])[O-])O2)C(=O)NC1=O
- H(+) (MNXM1; mnx:PROTON), H, charge 1, SMILES [H+]
- 5-O-beta-D-mycaminosyltylactone (MNXM6932; chebi:76802), C31H54NO8, charge 1, SMILES CC[C@H]1C[C@@H](C)C(=O)/C=C/C(C)=C/[C@H](C)[C@@H](CC)OC(=O)C[C@@H](O)[C@H](C)[C@H]1O[C@@H]1O[C@H](C)[C@@H](O)[C@H]([NH+](C)C)[C@H]1O
- dTDP-alpha-D-mycaminose (MNXM3983; chebi:63268), C18H30N3O14P2, charge -1, SMILES CC1=CN([C@H]2C[C@H](O)[C@@H](COP(=O)([O-])OP(=O)([O-])O[C@H]3O[C@H](C)[C@@H](O)[C@H]([NH+](C)C)[C@H]3O)O2)C(=O)NC1=O
- tylactone (MNXM7854; chebi:29700), C23H38O5, charge 0, SMILES CC[C@H]1C[C@@H](C)C(=O)/C=C/C(C)=C/[C@H](C)[C@@H](CC)OC(=O)C[C@@H](O)[C@H](C)[C@H]1O

The same reaction in each source database:
- KEGG: Tylactone + dTDP-D-mycaminose <=> 5-O-beta-D-Mycaminosyltylactone + dTDP
- MetaCyc: tylactone + dTDP-alpha-D-mycaminose => 5-O-beta-mycaminosyltylactone + dTDP + H+
- Rhea: tylactone + dTDP-alpha-D-mycaminose = 5-O-beta-D-mycaminosyltylactone + dTDP + H(+)
- ModelSEED: dTDP-D-mycaminose + Tylactone = dTDP + 5-O-beta-D-Mycaminosyltylactone

Names: dTDP-alpha-D-mycaminose:tylactone 5-O-beta-D-mycaminosyltransferase; R06450; tylactone mycaminosyltransferase
EC numbers: 2.4.1.316 (tylactone mycaminosyltransferase)
Source identifiers: KEGG R06450, MetaCyc RXN-15063, Rhea 21468, ModelSEED rxn04311
MetaNetX MNXR110255
